arsenic detoxification (yeast)

Source: MetaCyc pathway diagram

Processes:
1. arsenate + a reduced glutaredoxin + H+ => arsenite + H2O + an oxidized glutaredoxin
   catalysed by: glutathione transferase, Ω class; Cre01.g024850.t1.2; cytoplasmic arsenate reductase (needs or is activated by glutathione) (inhibited by arsenite); Cre07.g352550.t1.1
2. H2O + ATP + arsenite => ADP + H+ + phosphate + arsenite [outer membrane-bounded periplasmic space]
   catalysed by: arsenite-translocating ATPase (ArsB, ArsA) (needs or is activated by As+5, antimonite ion)

Identifier: PWY-4621
